# 2-oxoglutarate decarboxylation to succinyl-CoA (PWY-5084)

Organism: Pseudomonas aeruginosa PAO1
Source: PAMDB

## Reactions of these enzymes among the pathway's metabolites
1. 2-oxoglutarate + coenzyme A + NAD+ => succinyl-CoA + CO2 + NADH; enzyme: 2-oxoglutarate dehydrogenase E1 component (sucA), Dihydrolipoyllysine-residue succinyltransferase component of 2-oxoglutarate dehydrogenase complex (sucB), dihydrolipoamide dehydrogenase 3 LPD-3 (lpd3)

## Proteins
2-oxoglutarate dehydrogenase E1 component (sucA, PA1585); Dihydrolipoyllysine-residue succinyltransferase component of 2-oxoglutarate dehydrogenase complex (sucB, PA1586); dihydrolipoamide dehydrogenase Lpd LPD-GLC, L-factor for glycine oxidation system; dihydrolipoamide dehydrogenase (E3 subunit) (lpd, PA1587); lipoamide dehydrogenase-Val lipoamide dehydrogenase (E3 subunit); Lpd-Val (lpdV, PA2250); dihydrolipoamide dehydrogenase 3 LPD-3 (lpd3, PA4829)

## Metabolites
NAD+; NADH; succinyl-CoA; coenzyme+A; H+; 2-oxoglutarate; CO2